Target: MC2R+MRAP
Organism: Homo sapiens
Identifier: complex of Q01718_Q8TCY5

Regulation collected from pathway and interaction resources:
- Signalling regulators without a cited paper, each activates MC2R+MRAP: POMC [KEGG-MEDICUS]

Intercellular roles and location: plasma membrane, receptor, transmembrane